Pathway figure: Wnt/Beta-catenin and Notch signaling pathways and pathway crosstalk as illustrated herein
Paper: Disruption of Cell-Cell Contact-mediated Notch Signaling via Hydrogel Encapsulation Reduces Mesenchymal Stem Cell Chondrogenic Potential. Amanda X. Chen, et al. J Biomed Mater Res A. ;103(4):1291-1302. PMC4344387, F1
Possible Homo sapiens genes, matched automatically to the figure's text: GSKIP, GSK3B, APC, CAT, RBPJ

Caption: Schematic of Wnt/β-catenin and Notch signaling pathways and pathway crosstalk as illustrated herein. Inactive Wnt signaling leads to β-catenin degradation (A). Active Wnt signaling allows for cytosolic accumulation and subsequent translocation of β-catenin to the nucleus and transcription of Wnt target genes (B). Concurrent cell-cell contact-activated Notch signaling with downstream Notch inhibition through DAPT treatment leads to degradation of β-catenin (Ci). Without DAPT and in the presence of cell-cell contacts, Notch-Wnt crosstalk occurs and leads to downstream activation of both Wnt and Notch Target Genes (Cii).
